Reaction: Menaquinol 8 + pyruvate = MK-8 + (S)-lactate
Mass and charge balanced.

The same reaction in each source database:
- BiGG: Menaquinol 8 + Pyruvate = L-Lactate + Menaquinone 8

Names: L-Lactate dehydrogenase (menaquinone); L-lactate dehydrogenase (cytochrome)
EC numbers: 1.1.2.3 (L-lactate dehydrogenase (cytochrome))
Source identifiers: BiGG L_LACD3
MetaNetX MNXR195496
